Reaction: Neoabietal <-> Neoabietic acid (SABIO-RK)
Pathways: Biosynthesis of secondary metabolites; Diterpenoid biosynthesis
KEGG Reaction: R06359